Fatty acid biosynthesis in Bordetella bronchiseptica (strain ATCC BAA-588 / NCTC 13252 / RB50) (Alcaligenes bronchisepticus)

Class: Lipid metabolism

Member: Acyl carrier protein, gene acpP (BB3755), UniProt Q7WD23
  Location: Cytoplasm
  Function: Carrier of the growing fatty acid chain in fatty acid biosynthesis.
  Evidence for the pathway: by sequence model
Member: Beta-ketoacyl-[acyl-carrier-protein] synthase III, gene fabH (BB3758), UniProt Q7WD20, EC 2.3.1.180
  malonyl-[ACP] + acetyl-CoA + H(+) = 3-oxobutanoyl-[ACP] + CO2 + CoA [RHEA:12080]
  Location: Cytoplasm
  Evidence for the pathway: by sequence model
